UDP-N-acetyl-alpha-D-glucosamine biosynthesis in Maricaulis maris (strain MCS10) (Caulobacter maris)

Class: Nucleotide-sugar biosynthesis

Sub-pathway: N-acetyl-alpha-D-glucosamine 1-phosphate from alpha-D-glucosamine 6-phosphate (route II)
Step 2 of 2: Bifunctional protein GlmU, gene glmU (Mmar10_0970), UniProt Q0AR24, EC 2.7.7.23, 2.3.1.157
  alpha-D-glucosamine 1-phosphate + acetyl-CoA = N-acetyl-alpha-D-glucosamine 1-phosphate + CoA + H(+) [RHEA:13725]
  N-acetyl-alpha-D-glucosamine 1-phosphate + UTP + H(+) = UDP-N-acetyl-alpha-D-glucosamine + diphosphate [RHEA:13509]
  Cofactors: Mg(2+)
  Location: Cytoplasm
  Function: Catalyzes the last two sequential reactions in the de novo biosynthetic pathway for UDP-N-acetylglucosamine (UDP-GlcNAc). The C-terminal domain catalyzes the transfer of acetyl group from acetyl coenzyme A to glucosamine-1-phosphate (GlcN-1-P) to produce N-acetylglucosamine-1-phosphate (GlcNAc-1-P), which is converted into UDP-GlcNAc by the transfer of uridine 5-monophosphate (from uridine 5-triphosphate), a reaction catalyzed by the N-terminal domain.
  Evidence for the pathway: by sequence model

Sub-pathway: UDP-N-acetyl-alpha-D-glucosamine from N-acetyl-alpha-D-glucosamine 1-phosphate
Step 1 of 1: Bifunctional protein GlmU, gene glmU (Mmar10_0970), UniProt Q0AR24, EC 2.7.7.23, 2.3.1.157
  alpha-D-glucosamine 1-phosphate + acetyl-CoA = N-acetyl-alpha-D-glucosamine 1-phosphate + CoA + H(+) [RHEA:13725]
  N-acetyl-alpha-D-glucosamine 1-phosphate + UTP + H(+) = UDP-N-acetyl-alpha-D-glucosamine + diphosphate [RHEA:13509]
  Cofactors: Mg(2+)
  Location: Cytoplasm
  Function: Catalyzes the last two sequential reactions in the de novo biosynthetic pathway for UDP-N-acetylglucosamine (UDP-GlcNAc). The C-terminal domain catalyzes the transfer of acetyl group from acetyl coenzyme A to glucosamine-1-phosphate (GlcN-1-P) to produce N-acetylglucosamine-1-phosphate (GlcNAc-1-P), which is converted into UDP-GlcNAc by the transfer of uridine 5-monophosphate (from uridine 5-triphosphate), a reaction catalyzed by the N-terminal domain.
  Evidence for the pathway: by sequence model
